MNXR122820: RXN-9443.c

Reaction: 6-isopropenyl-3-methyloxepan-2-one (MNXM1107533) + H2O (WATER) = H(+) (MNXM1) + a 6-hydroxy-5-isopropenyl-2-methylhexanoate (MNXM93027)
Mass and charge balanced.
Compounds:
- 6-isopropenyl-3-methyloxepan-2-one (MNXM1107533; chebi:64229), C10H16O2, charge 0, SMILES C=C(C)C1CCC(C)C(=O)OC1
- H2O (WATER; mnx:WATER), H2O, charge 0, SMILES [H]O[H]
- H(+) (MNXM1; mnx:PROTON), H, charge 1, SMILES [H+]
- a 6-hydroxy-5-isopropenyl-2-methylhexanoate (MNXM93027; metacycM:6-H-5-I-2-methylhexanoates), C10H17O3, charge -1, SMILES C=C(C)C(CO)CCC(C)C(=O)[O-]
EC numbers: 3.1.1.83 (monoterpene epsilon-lactone hydrolase)

The same reaction in each source database:
- MetaCyc RXN-9443: a 6-isopropenyl-3-methyloxepan-2-one + H2O => a 6-hydroxy-5-isopropenyl-2-methylhexanoate + H+
- ModelSEED rxn25573 (RXN-9443.c): H2O + 6-isopropenyl-3-methyloxepan-2-one = H+ + 6-H-5-I-2-methylhexanoates
